# ACTG2 mutation
KEGG variant 72v1, Homo sapiens
Type: Loss of function
Gene: ACTG2  actin gamma 2, smooth muscle

Variations:
mutations; OmimVar: 102545

Networks:
Cytoskeleton in muscle cells (nt06539)

Diseases:
Megacystis microcolon intestinal hypoperistalsis syndrome (H01869)
Visceral myopathy (H02553)

References:
Lehtonen HJ et al. Segregation of a missense variant in enteric smooth muscle actin gamma-2 with autosomal dominant familial visceral myopathy. Gastroenterology 143:1482-1491.e3 (2012) doi:10.1053/j.gastro.2012.08.045
Halim D et al. ACTG2 variants impair actin polymerization in sporadic Megacystis Microcolon Intestinal Hypoperistalsis Syndrome. Hum Mol Genet 25:571-83 (2016) doi:10.1093/hmg/ddv497
